# EMX1 (empty spiracles homeobox 1)

Organism: Homo sapiens
Source: OmniPath curated transcription factor targets

Targets, with the resources that list them (1):
- NRP1 (neuropilin 1): CollecTRI, SIGNOR; PMID 26534986
